# 2,2',5,5'-Tetrachlorobenzidine
KEGG compound C19533

Properties
  Formula: C12H8Cl4N2
  Exact mass: 319.9442
  Mol weight: 322.01

Cross-references
  CAS: 15721-02-5
  PubChem: 124490205
  ChEBI: 82540
